Organism: Streptococcus sanguinis (strain SK36)

Member: Phosphate acyltransferase, gene plsX (SSA_0026), UniProt A3CJY9, EC 2.3.1.274
  a fatty acyl-[ACP] + phosphate = an acyl phosphate + holo-[ACP] [RHEA:42292]
  Location: Cytoplasm
  Evidence for the pathway: by sequence model
Member: Glycerol-3-phosphate acyltransferase, gene plsY (SSA_1233), UniProt A3CN81, EC 2.3.1.275
  an acyl phosphate + sn-glycerol 3-phosphate = a 1-acyl-sn-glycero-3-phosphate + phosphate [RHEA:34075]
  Location: Cell membrane; Multi-pass membrane protein
  Function: Catalyzes the transfer of an acyl group from acyl-phosphate (acyl-PO(4)) to glycerol-3-phosphate (G3P) to form lysophosphatidic acid (LPA). This enzyme utilizes acyl-phosphate as fatty acyl donor, but not acyl-CoA or acyl-ACP.
  Evidence for the pathway: by sequence model

Pathway: phospholipid metabolism (lipid metabolism) in Streptococcus sanguinis (strain SK36).
